MNXR155217: Cyclopropane fatty acid synthase n180

Reaction: Cis Octadec 2 enoyl acyl carrier protein + S-adenosyl-L-methionine = Cyclopropanoyl octadecanoyl acyl carrier protein + S-adenosyl-L-homocysteine
Not balanced or not checked.
Compounds:
- Cis Octadec 2 enoyl acyl carrier protein (MNXM1091692; biggM:2cocdacp)
- S-adenosyl-L-methionine (MNXM1363767; chebi:59789), C15H23N6O5S, charge 1, SMILES C[S+](CC[C@H]([NH3+])C(=O)[O-])C[C@H]1O[C@@H](N2C=NC3=C2N=CN=C3N)[C@H](O)[C@@H]1O
- Cyclopropanoyl octadecanoyl acyl carrier protein (MNXM1092730; biggM:cpocdacp)
- S-adenosyl-L-homocysteine (MNXM1102167; chebi:57856), C14H20N6O5S, charge 0, SMILES NC1=NC=NC2=C1N=CN2[C@@H]1O[C@H](CSCC[C@H]([NH3+])C(=O)[O-])[C@@H](O)[C@H]1O

The same reaction in each source database:
- BiGG CFAS180 (Cyclopropane fatty acid synthase n180): S-Adenosyl-L-homocysteine + H+ + Cyclopropanoyl octadecanoyl acyl carrier protein = S-Adenosyl-L-methionine + Cis Octadec 2 enoyl acyl carrier protein
